MNXR117830: reaction in the MetaNetX namespace

Reaction: (6Z,9Z,12Z)-octadecatrienoyl-CoA (MNXM1104071) + a soluble [acyl-carrier protein] (MNXM740695) = CoA (MNXM727276) + a gamma linolenoyl [acp] (MNXM97714)
Mass and charge balanced.
Compounds:
- (6Z,9Z,12Z)-octadecatrienoyl-CoA (MNXM1104071; chebi:57363), C39H60N7O17P3S, charge -4, SMILES CCCCC/C=C\C/C=C\C/C=C\CCCCC(=O)SCCNC(=O)CCNC(=O)[C@H](O)C(C)(C)COP(=O)([O-])OP(=O)([O-])OC[C@H]1O[C@@H](N2C=NC3=C2N=CN=C3N)[C@H](O)[C@@H]1OP(=O)([O-])[O-]
- a soluble [acyl-carrier protein] (MNXM740695; metacycM:ACP), C14H25N3O8PS*2, charge -1, SMILES [*]N[C@@H](COP(=O)([O-])OCC(C)(C)[C@@H](O)C(=O)NCCC(=O)NCCS)C([*])=O
- CoA (MNXM727276; chebi:57287), C21H32N7O16P3S, charge -4, SMILES CC(C)(COP(=O)([O-])OP(=O)([O-])OC[C@H]1O[C@@H](N2C=NC3=C2N=CN=C3N)[C@H](O)[C@@H]1OP(=O)([O-])[O-])[C@@H](O)C(=O)NCCC(=O)NCCS
- a gamma linolenoyl [acp] (MNXM97714; metacycM:gammalinolenoyl-acp), C32H53N3O9PS*2, charge -1, SMILES [*]N[C@@H](COP(=O)([O-])OCC(C)(C)[C@@H](O)C(=O)NCCC(=O)NCCSC(=O)CCCC/C=C\C/C=C\C/C=C\CCCCC)C([*])=O

The same reaction in each source database:
- MetaCyc RXN-12974: gamma-linolenoyl-CoA + a soluble [acyl-carrier protein] = a gamma linolenoyl [acp] + coenzyme A
